# ent-kaur-16-en-19-oate,[reduced NADPH---hemoprotein reductase]:oxygen oxidoreductase (hydroxylating)
KEGG reaction R06297

[Equation]
Gibberellin A12 aldehyde + [Reduced NADPH---hemoprotein reductase] + Oxygen <=> Gibberellin A12 + [Oxidized NADPH---hemoprotein reductase] + H2O

[Compounds]
* H2O (C00001, H2O)
* Oxygen (C00007, O2)
* [Reduced NADPH---hemoprotein reductase] (C03024)
* [Oxidized NADPH---hemoprotein reductase] (C03161)
* Gibberellin A12 aldehyde (C06093, C20H28O3)
* Gibberellin A12 (C11857, C20H28O4)

[Substrate-product pairs]
* Gibberellin A12 aldehyde / Gibberellin A12 (RC01453)

[Pathways]
* Diterpenoid biosynthesis (map00904)
* Metabolic pathways (map01100)
* Biosynthesis of secondary metabolites (map01110)

[Modules]
* Gibberellin A12 biosynthesis, plants, GAPP => GA12 (M00927)

[Enzymes]
* ent-kaurenoic acid monooxygenase (EC 1.14.14.107)

[Orthologs]
* ent-kaurenoic acid monooxygenase (KAO, CYP88A, K04123): Arabidopsis CYP88A3, KAO2

[Comment]
* the last step of three-step reaction (see R10067, R06294+R06295+R06297)

[Cross-references]
* RHEA: 22703
